EC 3.4.21.49: hypodermin C (BRENDA)
Reaction: Hydrolysis of proteins including native collagen at -/-Ala bond leaving an N-terminal (75%) and a C-terminal (25%) fragment
Class: Hydrolases > Acting on peptide bonds (peptidases) > Serine endopeptidases
Synonyms: HyC, hyperdermin C, hypoderma collagenase

Protein in Hypoderma lineatum: studied in [Lecroisey 1987, Lecroisey 1985, Lecroisey 1983a, Lecroisey 1983b, Ducruix 1981, Lecroisey 1980, Lecroisey 1979, Carbonnaux 1995, Moire 1994, Panadero 2007, Panadero 2009]; P08897 [Casais 1998, Colwell 2008, Hu 2015a, Hu 2015b]
Natural substrates and products in Hypoderma lineatum: Collagen + H2O -> ? (enzyme functions in degradation of collagen in the connective tissue of the host, so that the larvae of Hypoderma lineatum can feed on the degradation products and migrate) [Lecroisey 1980]
Substrates and products in Hypoderma lineatum: Collagen + H2O -> ? (the first cleavage probably occurs between residues 764 and 765 at Pro-Ala and Thr-Ala bonds on the alpha1 and alpha2 chains respectively. Two more bonds would then by cleaved on the alpha1 chain, Ile776-Ala777 and Val782-Val783, and one more on the alpha2-chain, Ser800-Val801) [Lecroisey 1985]; oxidized insulin B chain + H2O -> ? (major cleavage at Arg22-Gly23 and Lys29-Ala30 bonds) [Lecroisey 1985]; Collagen + H2O -> ? (cleaves native collagen at 3/4 from its N-terminus) [Lecroisey 1980]; casein + H2O -> ? [Lecroisey 1979]; Collagen + H2O -> ? (degrades native collagen in its helical parts) [Lecroisey 1979]; Azocoll + H2O -> ? [Casais 1998]; Collagen + H2O -> ? [Panadero 2007]; guinea pig complement C3 + H2O -> ? (recombinant enzyme, degradation) [Hu 2015a]; guinea pig complement component C3 + H2O -> ? [Hu 2015b]
Inhibitors (-) in Hypoderma lineatum: diisopropylfluorophosphate [Ducruix 1981, Lecroisey 1979]
Function in Hypoderma lineatum: physiological function (hypodermin C does not modulate the production of the cytokines interleukin-10, interleukin-4, or interferon-gamma) [Panadero 2009]; identification of the DNA binding sites of the enzyme using an electrophoretic mobility shift asay [Hu 2015a]; physiological function (hypodermin C protease degrades the guinea pig complement C3, and inhibits the complement pathway in vitro, immunosuppressive effect of hypodermin C on complement component 3 in vitro, the cytotoxicity of C3 is inhibited in cultures of stably transfected COS7 cells expressing the enzyme) [Hu 2015a]; physiological function (the enzyme is involved in the larval migration in the tissue and prevents the activation of the host immune response. The enzyme displays an immunosuppressive effect on complement component 3 in vitro) [Hu 2015b]
Localisation in Hypoderma lineatum: extracellular (the enzyme is secreted by the first-instar larvae) [Hu 2015a]
Source tissue in Hypoderma lineatum: larva [Lecroisey 1985, Lecroisey 1983a, Lecroisey 1983b, Ducruix 1981, Lecroisey 1980, Lecroisey 1979, Moire 1994, Colwell 2008, Panadero 2009, Hu 2015b]; larva (the enzyme is secreted by the first-instar larvae) [Hu 2015a]
Post-translational modification in Hypoderma lineatum: side-chain modification (the enzyme appears to be faintly glycosylated) [Moire 1994]
Subunits in Hypoderma lineatum: x * 25223, calculation from amino acid sequence [Lecroisey 1987]; More structural study of the active site [Lecroisey 1983b]; monomer (1 * 24000, SDS-PAGE) [Lecroisey 1979]; x * 28561, calculation from amino acid sequence [Moire 1994]
Molecular weight in Hypoderma lineatum: 25223 Da (x * 25223, calculation from amino acid sequence) [Lecroisey 1987]; 17800 Da (gel filtration) [Lecroisey 1979]; 22000 Da (low-speed equilibrium sedimentation) [Lecroisey 1979]; 24000 Da (1 * 24000, SDS-PAGE) [Lecroisey 1979]; 28561 Da (x * 28561, calculation from amino acid sequence) [Moire 1994]
pH optimum in Hypoderma lineatum: 8-8.5 (hydrolysis of collagen) [Lecroisey 1985]; 8 (hydrolysis of azocoll) [Casais 1998]; 7.4 (assay at) [Hu 2015a]
pH range in Hypoderma lineatum: 6-10 (pH 6.0: about 30% of maximal activity, pH 10.0: about 80% of maximal activity, hydrolysis of collagen) [Lecroisey 1985]; 5-11 (pH 5.0: abouut 30% of maximal activity, pH 11.0: about 80% of maximal activity) [Casais 1998]
Temperature optimum in Hypoderma lineatum: 37 °C (assay at) [Hu 2015a]
Thermal stability in Hypoderma lineatum: 60 °C (2 h, stable below) [Lecroisey 1985]; 75 °C (20 min, 55% loss of activity. 2 h, complete inactivation) [Lecroisey 1985]; 70 °C (2 h, no loss of activity at or below) [Casais 1998]; 90 °C (2 h, about 50% loss of activity) [Casais 1998]
Cloning in Hypoderma lineatum: expression in Escherichia coli [Casais 1998]; DNA and amino acid sequence determination and analysis, recombinant expression in COS7 cells using the pEF1a-IRES-AcGFP expression vector. COS7 cells stably expressing the enzyme are more resistant to lysis by guinea pig complement C3 than the control cells [Hu 2015a]; expressed in COS-7 cells [Hu 2015b]
Purification in Hypoderma lineatum: recombinant enzyme [Casais 1998]
Application in Hypoderma lineatum: diagnostics (Circulating HyC and HyC specific antibodies are determined by Elisa to diagnose hypodermosis in cattles in Spain.) [Panadero 2007]; medicine (dynamics of circulating hypodermin C in previously infested cattle resemble those in previously uninfested cattle. Development of a significant immune response during the primary infestation that is reflected in the rapid and substantial production of antibodies upon re-infestation, thus migrating first instars may induce significant reduction in host immune response) [Colwell 2008]; medicine (the enzyme may be used as immunosuppressive agent for the inhibition of the xenotransplant rejection) [Hu 2015b]
Names used in Hypoderma lineatum: hyperdermin C (HyC, serine proteinase) [Panadero 2007]; HyC [Panadero 2009]

Protein in Hypoderma tarandi: studied in [Asbakk 2005]
Application in Hypoderma tarandi: diagnostics (use of antibodies to enzyme for serological diagnosis of hyperdermosis in reindeer. Diagnosis is complicated by persistence of antibodies, useful dates for first-time exposure) [Asbakk 2005]

References:
[Lecroisey 1987] Lecroisey, A.; Gilles, A.M.; De Wolf, A.; Keil, B. Complete amino acid sequence of the collagenase from the insect Hypoderma lineatum (1987), J. Biol. Chem., 262, 7546-7551.
[Lecroisey 1985] Lecroisey, A.; Keil, B. Specificity of the collagenase from the insect Hypoderma lineatum (1985), Eur. J. Biochem., 152, 123-130.
[Lecroisey 1983a] Lecroisey, A.; Tong, N.T.; Keil, B. Hypodermin B, a trypsin-related enzyme from the insect Hypoderma lineatum. Comparison with hypodermin A and Hypoderma collagenase, two serine proteinases from the same source (1983), Eur. J. Biochem., 134, 261-267.
[Lecroisey 1983b] Lecroisey, A.; Keil, B. Structural study on the active site of the collagenase from Hypoderma lineatum (1983), Biochem. Biophys. Res. Commun., 112, 907-910.
[Ducruix 1981] Ducruix, A.; Arnoux, B.; Pascard, C.; Lecroisey, A.; Keil, B. Crystallization and preliminary x-ray diffraction data for the collagenase of Hypoderma lineatum larvae (1981), J. Mol. Biol., 151, 327-328.
[Lecroisey 1980] Lecroisey, A.; De Wolf, A.; Keil, B. Sequential homology of the collagenase from eucaryote Hypoderma lineatum with the proteinases of the trypsin family (1980), Biochem. Biophys. Res. Commun., 94, 1261-1265.
[Lecroisey 1979] Lecroisey, A.; Boulard, C.; Keil, B. Chemical and enzymatic characterization of the collagenase from the insect Hypoderma lineatum (1979), Eur. J. Biochem., 101, 385-393.
[Carbonnaux 1995] Carbonnaux, C.; Ries-Kautt, M.; Ducruix, A. Relative effectiveness of various anions on the solubility of acidic Hypoderma lineatum collagenase at pH 7.2 (1995), Protein Sci., 4, 2123-2128.
[Moire 1994] Moire, N.; Bigot, Y.; Periquet, G.; Boulard, C. Sequencing and gene expression of hypodermins A, B, C in larval stages of Hypoderma lineatum (1994), Mol. Biochem. Parasitol., 66, 233-240.
[Casais 1998] Casais, R.; Alonso, J.M.M.; Boga, J.A.; Parra, F. Hypoderma lineatum: expression of enzymatic active hypodermin C in Escherichia coli and its use for the immunodiagnosis of hypodermosis (1998), Exp. Parasitol., 90, 14-19.
[Asbakk 2005] Asbakk, K.; Oksanen, A.; Nieminen, M.; Haugerud, R.E.; Nilssen, A.C. Dynamics of antibodies against hypodermin C in reindeer infested with the reindeer warble fly, Hypoderma tarandi (2005), Vet. Parasitol., 129, 323-332.
[Panadero 2007] Panadero, R.; Vazquez, L.; Colwell, D.D.; Lopez, C.; Dacal, V.; Morrondo, P.; Diez-Banos, P. Evaluation of an antigen capture ELISA for the early diagnosis of Hypoderma lineatum in cattle under field conditions (2007), Vet. Parasitol., 147, 297-302.
[Colwell 2008] Colwell, D.D.; Lopez, C.; Diez-Banos, P.; Morrondo, P.; Panadero, R. Impact of previous infestation on dynamics of circulating hypodermin C in cattle artificially infested with Hypoderma lineatum (Diptera: Oestridae) (2008), Vet. Parasitol., 154, 114-121.
[Panadero 2009] Panadero, R.; Dacal, V.; Lopez, C.; Vazquez, L.; Cienfuegos, S.; Diaz, P.; Morrondo, P.; Diez-Banos, P. Immunomodulatory effect of Hypoderma lineatum antigens: In vitro effect on bovine lymphocyte proliferation and cytokine production (2009), Parasite Immunol., 31, 72-77.
[Hu 2015a] Hu, A.K.; Chen, R.J.; Zhu, X.R.; Gu, J.H.; Liu, Z.P. Immunosuppressive effect of hypodermin C on complement component 3 in vitro (2015), Cell Biochem. Biophys., 72, 93-98.
[Hu 2015b] Hu, A.; Chen, R.; Zhu, X.; Gu, J.; Liu, Z. Immunosuppressive effect of hypodermin C on complement component 3 in vitro (2015), Cell Biochem. Biophys., 72, 93-98 .